S-Adenosyl-L-methionine + [Cytochrome c]-arginine <=> S-Adenosyl-L-homocysteine + [Cytochrome c]-N(omega)-methylarginine
KEGG reaction R07239

Equation:
S-Adenosyl-L-methionine + [Cytochrome c]-arginine <=> S-Adenosyl-L-homocysteine + [Cytochrome c]-N(omega)-methylarginine

Compounds:
S-Adenosyl-L-methionine (C00019, C15H22N6O5S)
S-Adenosyl-L-homocysteine (C00021, C14H20N6O5S)
[Cytochrome c]-arginine (C15528, C7H13N5O2R2)
[Cytochrome c]-N(omega)-methylarginine (C15529, C8H15N5O2R2)

Substrate-product pairs:
S-Adenosyl-L-methionine / S-Adenosyl-L-homocysteine (RC00003)
[Cytochrome c]-arginine / [Cytochrome c]-N(omega)-methylarginine (RC02120)
